SynGO synapse annotation of Slc9a6
Organism: Rattus norvegicus
Type: Gene Ontology causal activity model
Rationale: "Since NHE6 dissipates ΔpH and increases Δψ across the SV membrane, we hypothesized that the perturbed localization of NHE6 in SCAMP5 KD neurons would lead to hyperacidification of the SV lumen. ... We confirmed that pH-Lemon-TEV-Sty1 was expressed in SVs of cultured hippocampal neurons (SI Appendix, Fig. S7 A and B). We then removed the surface fraction of pH-Lemon-TEV-Syt1 by applying a nonpermeable TEV protease solution (SI Appendix, Fig. S7 C-H), which allowed us to observe the pH-Lemon signals emanated only from SVs. Using this probe, we found that the luminal pH of SVs in SCAMP5 KD neurons was significantly lower than that in control neurons (Fig. 4 F-I and N). " "We then cotransfected pH-Lemon-TEV-Syt1 along with shRNA SCAMP5 or scrambled RNA into NHE6 KO neurons at days in vitro (DIV) 8 to 10, and the luminal pH of SVs was measured at DIV 14 to 16 (SI Appendix, Figs. S8H and S9). The efficiency of SCAMP5 KD in NHE6 KO cells was confirmed by immunoblotting and ICC in mouse hippocampal cell line HT-22 and cultured rat hippocampal neurons, respectively (SI Appendix, Fig. S10 A-C). We found that the luminal pHs of SVs in NHE6 KO and SCAMP5 KD + NHE6 KO neurons were significantly lower than that in control neurons (Fig. 4 J-N). However, SCAMP5 KD + NHE6 KO did not reduce the SV pH any further than NHE6 KO or SCAMP5 KD. These results indicate that the loss of NHE6 occluded the effect of SCAMP5 KD. Together, our results show that the luminal pH of SVs is regulated through proper NHE6 localization mediated by SCAMP5, and ectopic mislocalization of NHE6 in SCAMP5 KD neurons is responsible for hyperacidification of the SV lumen. ". Experimental description: Figure S8: Illustration showing CRISPR/Cas9-targeted exon of rat Slc9a6 (NHE6)
Gene products: Slc9a6

Annotated activities:
1. activity of Slc9a6 [PMID 33372133]
   part of: regulation of synaptic vesicle lumen acidification [PMID 33372133]